9-phenanthrol
Danio rerio, Comparative Toxicogenomics Database, MeSH C091375

Interactions in context:
- 9-phenanthrol inhibits the reaction [[6-fluorotestosterone co-treated with Norgestrel] binds to and results in increased activity of AR protein] (PMID 33049310)
- 9-phenanthrol binds to and results in increased activity of ESR2A protein (PMID 33049310)
- 9-phenanthrol binds to and results in increased activity of ESR2B protein (PMID 33049310)
- 9-phenanthrol binds to and results in increased activity of THRAA protein (PMID 33049310)
- 9-phenanthrol binds to and results in increased activity of THRB protein (PMID 33049310)

Effects on cell and tissue processes:
- 9-phenanthrol affects chemosensory behavior, in Embryo, Nonmammalian (PMID 29094189)
- [9-phenanthrol affects larval behavior] which affects chemosensory behavior (PMID 29094189)
- 9-phenanthrol affects embryo development, in Embryo, Nonmammalian (PMID 29094189)
- 9-phenanthrol affects larval behavior (PMID 29094189)
- [9-phenanthrol affects larval behavior] which affects optomotor response (PMID 29094189)
- 9-phenanthrol affects optomotor response, in Embryo, Nonmammalian (PMID 29094189)
